A human gene variant entry

[Variations]
mutations; OmimVar: 605956

[Networks]
NLR signaling (nt06521)

[Diseases]
Blau syndrome (H00285)

This variant is NOD2 activating mutation.
KEGG variant 64127v2, Homo sapiens
Type: Gain of function
Gene: NOD2  nucleotide-binding oligomerization domain-containing protein 2 isoform 1

[References]
Masumoto J et al. Molecular biology of autoinflammatory diseases. Inflamm Regen 41:33 (2021) doi:10.1186/s41232-021-00181-8
Kanazawa N et al. Early-onset sarcoidosis and CARD15 mutations with constitutive nuclear factor-kappaB activation: common genetic etiology with Blau syndrome. Blood 105:1195-7 (2005) doi:10.1182/blood-2004-07-2972
